pentose phosphate pathway

Source: MetaCyc pathway diagram

Identifier: PENTOSE-P-PWY

Processes:
1. D-glucopyranose 6-phosphate + NADP+ => 6-phospho D-glucono-1,5-lactone + NADPH + H+
   catalysed by: G6PD; Zwf (inhibited by D-ribulose 5-phosphate [outer membrane-bounded periplasmic space], ATP [outer membrane-bounded periplasmic space]); Zwf (inhibited by 1-fluoro-2,4-dinitrobenzene, PLP); glucose-6-phosphate dehydrogenase; Zwf (inhibited by NADPH)
2. H2O + 6-phospho D-glucono-1,5-lactone => D-gluconate 6-phosphate + H+
   catalysed by: 6PGL [endoplasmic reticulum]; Pgl; 6-phosphogluconolactonase [peroxisome]; 6PGL
3. NADP+ + D-gluconate 6-phosphate => NADPH + CO2 + D-ribulose 5-phosphate
   catalysed by: GndA; 6-phosphogluconate dehydrogenase; Gnd (inhibited by β-D-fructose 1,6-bisphosphate, D-ribulose 5-phosphate, ATP, NADPH)
4. D-ribulose 5-phosphate <=> D-xylulose 5-phosphate
   catalysed by: Rpe
5. D-xylulose 5-phosphate + D-erythrose 4-phosphate <=> D-glyceraldehyde 3-phosphate + F6P
   catalysed by: TktA; TktB; TktA (needs or is activated by Mn2+, thiamine diphosphate) (inhibited by superoxide)
6. F6P + D-erythrose 4-phosphate <=> D-glyceraldehyde 3-phosphate + D-sedoheptulose 7-phosphate
   catalysed by: TalB (inhibited by aldehydo-D-arabinose 5-phosphate, tris, L-glyceraldehyde, phosphate)
7. D-ribulose 5-phosphate <=> D-ribose 5-phosphate
   catalysed by: RpiB (inhibited by iodoacetate); RpiA; RpiA (inhibited by aldehydo-D-arabinose 5-phosphate, AMP)
8. D-ribose 5-phosphate + D-xylulose 5-phosphate <=> D-sedoheptulose 7-phosphate + D-glyceraldehyde 3-phosphate
   catalysed by: TktA; TktA (needs or is activated by Mn2+, Mg2+, thiamine diphosphate) (inhibited by 2'-methoxythiamine pyrophosphate, aldehydo-D-arabinose 5-phosphate); TktB
